Relations between molecules in a Homo sapiens pathway from HumanCyc.
Pathway Commons derived these pairs by rule from the database's reactions. Any PMIDs belong to those reactions, and may not test the pair.

DHFR catalyses a step that precedes the step catalysed by SHMT1 [PMID 6323448, 6504041, 8505317, 8611185, 9038835]; SHMT2 [PMID 6323448, 8999870].
DHFR2 catalyses a step that precedes the step catalysed by SHMT1 [PMID 8505317, 21876188]; SHMT2 [PMID 8999870, 21876188].
SHMT1 catalyses a step that precedes the step catalysed by SHMT2 [PMID 627563, 8999870]; TYMS [PMID 2243092, 2656695, 8505317, 8611185, 9038835, 14967037].
SHMT2 catalyses a step that precedes the step catalysed by TYMS [PMID 2656695, 8999870].
TYMS catalyses a step that precedes the step catalysed by DHFR2 [PMID 2248959, 2656695, 6323448, 11278511, 21876188]; DHFR [PMID 2243092, 2656695, 6323448, 6504041, 14967037].
dUMP(2-) is consumed under control of TYMS [PMID 2243092, 2656695, 11278511, 14967037].
Each of tetrahydrofolyl-poly(glutamic acid) macromolecule, L-serine zwitterion is consumed under control of SHMT1 [PMID 8505317, 9753690]; SHMT2 [PMID 8999870].
glycine zwitterion is consumed under control of SHMT1 [PMID 8505317]; SHMT2 [PMID 8999870, 21876188].
dUMP(2-) is used to produce dTMP(2-) [PMID 2656695, 11278511].
Each of tetrahydrofolyl-poly(glutamic acid) macromolecule, L-serine zwitterion is used to produce glycine zwitterion [PMID 9753690].
glycine zwitterion is used to produce tetrahydrofolyl-poly(glutamic acid) macromolecule [PMID 9753690]; L-serine zwitterion [PMID 9753690, 21876188].
DHFR controls production of tetrahydrofolyl-poly(glutamic acid) macromolecule [PMID 6323448].
DHFR2 controls production of tetrahydrofolyl-poly(glutamic acid) macromolecule [PMID 21876188].
SHMT1 controls production of L-serine zwitterion, tetrahydrofolyl-poly(glutamic acid) macromolecule [PMID 8505317]; glycine zwitterion [PMID 627563, 3110140, 6795186, 8505317, 9753690, 11802770].
SHMT2 controls production of glycine zwitterion, tetrahydrofolyl-poly(glutamic acid) macromolecule [PMID 8999870]; L-serine zwitterion [PMID 8999870, 21876188].
TYMS controls production of dTMP(2-) [PMID 2656695, 11278511].
tetrahydrofolyl-poly(glutamic acid) macromolecule reacts with L-serine zwitterion [PMID 9753690].

Genes (5): DHFR, DHFR2, SHMT1, SHMT2, TYMS
Small molecules (5): L-serine zwitterion; dTMP(2-); dUMP(2-); glycine zwitterion; tetrahydrofolyl-poly(glutamic acid) macromolecule

Pathway: dTMP de novo biosynthesis (mitochondrial)